# MetR - Pasteurellales

Organism: Pasteurellales
Source: RegPrecise 3
Regulator type: Transcription factor
Regulation mode: repressor (activator)
Genomes: Haemophilus influenzae Rd KW20 (5 genes); Mannheimia succiniciproducens MBEL55E (5 genes); Haemophilus somnus 2336 (3 genes); Pasteurella multocida subsp. multocida str. Pm70 (4 genes); Actinobacillus succinogenes 130Z (2 genes); Actinobacillus pleuropneumoniae serovar 7 str. AP76 (7 genes); Haemophilus parasuis SH0165 (2 genes); Aggregatibacter aphrophilus NJ8700 (4 genes)
Most common sites: ATGAATTAATTTCAT, ATGAATCCGTTTCAT, ATTAATTTTTTTCAT, ATGAATTGAATTCAT, ATGAATTTATTTAAT, ATGATTAGATTTCAT

Regulated gene orthologs, most conserved first:
- metF (5,10-methylenetetrahydrofolate reductase (EC 1.5.1.20)): 7 of 8 genomes (HI1444, MS0787, HSM_1047, PM0235, APP7_0912, HAPS_2275, NT05HA_0300)
- metE (5-methyltetrahydropteroyltriglutamate--homocysteine methyltransferase (EC 2.1.1.14)): 6 of 8 genomes (HI1702, HSM_1293, PM0420, APP7_1214, HAPS_1354, NT05HA_0341)
- glyA (Serine hydroxymethyltransferase (EC 2.1.2.1)): 6 of 8 genomes (HI0889, MS1295, HSM_0382, PM0225, APP7_0213, NT05HA_1325)
- metR (Homocysteine-responsive transcriptional regulator of methionine metabolism, LysR family): 5 of 8 genomes (HI1739, MS0763, PM0421, APP7_1216, NT05HA_0342)
- HI0736 (hypothetical sodium-dependent transporter): 3 of 8 genomes (HI0736, MS2382, APP7_1441)
- metE2 (Methionine synthase II, vitamin-B12 independent (EC 2.1.1.14)): 3 of 8 genomes (MS0941, Asuc_1191, APP7_0911)
- metE2-2 (Methionine synthase II, vitamin-B12 independent (EC 2.1.1.14)): 2 of 8 genomes (Asuc_0713, APP7_0324)

Biological process: Methionine biosynthesis
Effector: Homocysteine
Regulator family: LysR
